Comprehensive network construction of crucial signaling pathways and DEGs associated with HBV-ALF
Identification of Hub Genes and Potential Molecular Mechanisms in Patients with HBV-Associated Acute Liver Failure. Ying Sun, et al. Evol Bioinform Online. 2020;16:1176934320943901. PMC7549162, F6

Comprehensive network construction of crucial signaling pathways and DEGs associated with HBV-ALF. Color on node edge corresponds to module with same color. Oval node, KEGG signaling pathway. Black and red lines, interactions between genes and pathways.

Automatic matches of the figure's words to Homo sapiens gene names (unchecked): SOS1, CD244, HLA-DRA, HCST, RAC2, HLA-E, HLA-DPA1, HLA-DRB1, TYROBP, PRF1, CTSS, SYK, HLA-DPB1, HLA-DMB, GZMB, HLA-DMA, LCK, HLA-DQA1, ICAM2, HLA-B, FCER1G, TAP1, HLA-DOA, HLA-A
